ADP-L-glycero-β-D-manno-heptose biosynthesis

Source: MetaCyc pathway diagram

Processes:
1. D-sedoheptulose 7-phosphate => D-glycero-D-manno-heptose 7-phosphate
   catalysed by: GmhA; LpcA
2. ATP + D-glycero-D-manno-heptose 7-phosphate => D-glycero-β-D-manno-heptose 1,7-bisphosphate + ADP + H+
   catalysed by: RfaE
3. H2O + D-glycero-β-D-manno-heptose 1,7-bisphosphate => D-glycero-β-D-manno-heptose 1-phosphate + phosphate
   catalysed by: GmhB
4. H+ + D-glycero-β-D-manno-heptose 1-phosphate + ATP => diphosphate + ADP-D-glycero-β-D-manno-heptose
   catalysed by: RfaE
5. ADP-D-glycero-β-D-manno-heptose => ADP-L-glycero-β-D-manno-heptose
   catalysed by: RfaD (needs or is activated by NADP+) (inhibited by ADP, ADP-α-D-glucose)

Identifier: PWY0-1241
